A biochemical reaction

Equation
Cellulose(n+m) + Reduced acceptor + Oxygen <=> 4-Dehydro-beta-D-glucosyl-[(1->4)-beta-D-glucosyl]n-1 + Cellulose(m) + Acceptor + H2O

Compounds
- H2O (C00001, H2O)
- Oxygen (C00007, O2)
- Acceptor (C00028)
- Reduced acceptor (C00030)
- Cellulose (C00760, (C6H10O5)n)
- 4-Dehydro-beta-D-glucosyl-[(1->4)-beta-D-glucosyl]n-1 (C21628)

This reaction is cellulose,hydrogen-donor:oxygen oxidoreductase (D-glucosyl 4-dehydrogenating).
KEGG reaction R11747

Enzymes
- lytic cellulose monooxygenase (C4-dehydrogenating) (EC 1.14.99.56)
